Enzyme: caffeate O-methyltransferase
EC 2.1.1.68
Class: Transferases > Transferring one-carbon groups > Methyltransferases
Systematic name: S-adenosyl-L-methionine:3,4-dihydroxy-trans-cinnamate 3-O-methyltransferase
Also called: caffeate methyltransferase; caffeate 3-O-methyltransferase; S-adenosyl-L-methionine:caffeic acid-O-methyltransferase

Reaction:
S-adenosyl-L-methionine + 3,4-dihydroxy-trans-cinnamate = S-adenosyl-L-homocysteine + 3-methoxy-4-hydroxy-trans-cinnamate

Reactions in KEGG:
S-Adenosyl-L-methionine + 5-Hydroxyferulic acid <=> S-Adenosyl-L-homocysteine + Sinapate (R02379)
Caffeic aldehyde + S-Adenosyl-L-methionine <=> Coniferyl aldehyde + S-Adenosyl-L-homocysteine (R06574)
Caffeyl alcohol + S-Adenosyl-L-methionine <=> Coniferyl alcohol + S-Adenosyl-L-homocysteine (R06575)
5-Hydroxyconiferaldehyde + S-Adenosyl-L-methionine <=> Sinapoyl aldehyde + S-Adenosyl-L-homocysteine (R06576)
5-Hydroxyconiferyl alcohol + S-Adenosyl-L-methionine <=> Sinapyl alcohol + S-Adenosyl-L-homocysteine (R06577)
S-Adenosyl-L-methionine + Caffeate <=> S-Adenosyl-L-homocysteine + Ferulate (R03366)

Substrates:
S-adenosyl-L-methionine; 3,4-dihydroxy-trans-cinnamate

Products:
S-adenosyl-L-homocysteine; 3-methoxy-4-hydroxy-trans-cinnamate

Pathways:
Phenylpropanoid biosynthesis (map00940)
Metabolic pathways (map01100)
Biosynthesis of secondary metabolites (map01110)

Comment:
3,4-Dihydroxybenzaldehyde and catechol can act as acceptors, but more slowly.

Orthologs:
caffeic acid 3-O-methyltransferase / acetylserotonin O-methyltransferase / flavone 3'-O-methyltransferase (COMT, K13066): Arabidopsis OMT1

History:
EC 2.1.1.68 created 1984

References:
Ebel J et al. Coordinated changes in enzyme activities of phenylpropanoid metabolism during the growth of soybean cell suspension cultures. Biochim Biophys Acta 362:417-24 (1974) PMID:4472044
Poulton JE and Butt VS. Purification and properties of S-adenosyl-L-methionine: caffeic acid O-methyltransferase from leaves of spinach beet (Beta vulgaris L). Biochim Biophys Acta 403:301-14 (1975) PMID:241400
Shimada M et al. Evidence for the formation of methoxyl groups of ferulic and sinapic acid in Bambusa by the same O-methyltransferase. Phytochemistry 12:2873-2875 (1973)
